Organism: Homo sapiens
Source: Matrisome, subsubclass

Members (11):
- C9J4Y6, GPC1, GPC2, GPC3, GPC4, GPC5, H0Y3U6, H7BZE9, H7BZL4, H7C024, H7C410

Category: Glypican